PPP1R12A (protein phosphatase 1, regulatory (inhibitor) subunit 12A)
Signalling relations curated in SPIKE. Organism: Homo sapiens.

- Member of: myosin phosphatase (complex); MLC phosphatase (complex)
- Upstream: ATM regulates (effect not stated) PPP1R12A by phosphorylation [Matsuoka 2007, PMID 17525332]
- Upstream: DAPK3 inhibits (-) PPP1R12A by phosphorylation [MacDonald 2001, PMID 11226254]
- Upstream: PRKG1 inhibits (-) PPP1R12A by phosphorylation [Ogut 2008, PMID 19120700]
- Interacts with: MAP3K3 (Y2H) [PMID 14743216, 17145710]; MPRIP [PMID 14743216, 16243315]; PPP1CB (Y2H) [PMID 17145710, 17353931]; FYN [PMID 17474147]; GRB2 (Y2H) [PMID 17145710]; SLK [PMID 17474147]; PTPRJ [PMID 19167335]; DMPK (IP) [PMID 11287000, 16713569]; CCNK (IP) [PMID 16713569]; ACTN2 (IP) [PMID 16713569]; GORASP2 (IP) [PMID 16713569]; RIPK3 (Y2H) [PMID 14743216, 17145710]; YWHAB [PMID 18094049]; U2AF2 (IP) [PMID 16713569]